# UDP-N-acetylmuramoyl-L-alanyl-D-glutamate:L-lysine gamma-ligase (ADP-forming)
KEGG reaction R02786
Also called: UDP-N-acetylmuramoyl-L-alanyl-D-glutamate:L-lysine ligase (ADP-forming)

Equation:
ATP + UDP-N-acetylmuramoyl-L-alanyl-D-glutamate + L-Lysine <=> ADP + Orthophosphate + UDP-N-acetylmuramoyl-L-alanyl-gamma-D-glutamyl-L-lysine

Compounds:
- ATP (C00002, C10H16N5O13P3)
- ADP (C00008, C10H15N5O10P2)
- Orthophosphate (C00009, H3PO4)
- L-Lysine (C00047, C6H14N2O2)
- UDP-N-acetylmuramoyl-L-alanyl-D-glutamate (C00692, C28H43N5O23P2)
- UDP-N-acetylmuramoyl-L-alanyl-gamma-D-glutamyl-L-lysine (C05892, C34H55N7O24P2)

Substrate-product pairs:
- ATP / ADP (RC00002)
- L-Lysine / UDP-N-acetylmuramoyl-L-alanyl-gamma-D-glutamyl-L-lysine (RC00064)
- UDP-N-acetylmuramoyl-L-alanyl-D-glutamate / UDP-N-acetylmuramoyl-L-alanyl-gamma-D-glutamyl-L-lysine (RC00090)

Pathways:
- Peptidoglycan biosynthesis (map00550)
- Metabolic pathways (map01100)

Enzymes:
- UDP-N-acetylmuramoyl-L-alanyl-D-glutamate---L-lysine ligase (EC 6.3.2.7)

Orthologs:
- UDP-N-acetylmuramoyl-L-alanyl-D-glutamate-L-lysine ligase (murE, K05362)

Cross-references:
- RHEA: 17972
